Curated chemical-gene interactions, Comparative Toxicogenomics Database
Organism: Periplaneta americana

Effects on cell and tissue processes:
- the compound analog results in decreased gamma-aminobutyric acid signaling pathway, in Muscles (PMID 2993847)

Compound: Bridged Bicyclo Compounds, Heterocyclic (MeSH D019086)
